Equation: precorrin-2 + S-adenosyl-L-methionine = precorrin-3A + S-adenosyl-L-homocysteine + H(+)
Left side:
- precorrin-2 [precorrin-2(7−)]: CHEBI:58827; formula C42H41N4O16, charge -7; SMILES C[C@@]1(CC(=O)[O-])/C2=C/c3[nH]c(c(CCC(=O)[O-])c3CC(=O)[O-])Cc3[nH]c(c(CC(=O)[O-])c3CCC(=O)[O-])/C=C3\[NH2+]/C(=C\C(=N2)[C@H]1CCC(=O)[O-])[C@@](C)(CC(=O)[O-])[C@@H]3CCC(=O)[O-]
- S-adenosyl-L-methionine [S-adenosyl-L-methionine zwitterion]: CHEBI:59789; formula C15H23N6O5S, charge 1; SMILES C[S+](CC[C@H]([NH3+])C(=O)[O-])C[C@H]1O[C@@H](n2cnc3c(N)ncnc32)[C@H](O)[C@@H]1O
Right side:
- precorrin-3A [precorrin-3A(7−)]: CHEBI:58561; formula C43H43N4O16, charge -7; SMILES C/C1=C2/[NH2+]/C(=C\C3=N/C(=C\c4[nH]c(c(CCC(=O)[O-])c4CC(=O)[O-])Cc4[nH]c1c(CC(=O)[O-])c4CCC(=O)[O-])[C@@H](CCC(=O)[O-])[C@]3(C)CC(=O)[O-])[C@@H](CCC(=O)[O-])[C@]2(C)CC(=O)[O-]
- S-adenosyl-L-homocysteine [S-adenosyl-L-homocysteine zwitterion]: CHEBI:57856; formula C14H20N6O5S, charge 0; SMILES Nc1ncnc2c1ncn2[C@@H]1O[C@H](CSCC[C@H]([NH3+])C(=O)[O-])[C@@H](O)[C@H]1O
- H(+) [hydron]: CHEBI:15378; formula H, charge 1; SMILES [H+]
Reaction SMILES (left to right): C[C@@]1(CC(=O)[O-])/C2=C/C3=C(CC(=O)[O-])C(CCC(=O)[O-])=C(CC4=C(CCC(=O)[O-])C(CC(=O)[O-])=C(/C=C5\[NH2+]/C(=C\C(=N2)[C@H]1CCC(=O)[O-])[C@@](C)(CC(=O)[O-])[C@@H]5CCC(=O)[O-])N4)N3.C[S+](CC[C@H]([NH3+])C(=O)[O-])C[C@H]1O[C@@H](N2C=NC3=C2N=CN=C3N)[C@H](O)[C@@H]1O>>C/C1=C2/[NH2+]/C(=C\C3=N/C(=C\C4=C(CC(=O)[O-])C(CCC(=O)[O-])=C(CC5=C(CCC(=O)[O-])C(CC(=O)[O-])=C1N5)N4)[C@@H](CCC(=O)[O-])[C@]3(C)CC(=O)[O-])[C@@H](CCC(=O)[O-])[C@]2(C)CC(=O)[O-].NC1=NC=NC2=C1N=CN2[C@@H]1O[C@H](CSCC[C@H]([NH3+])C(=O)[O-])[C@@H](O)[C@H]1O.[H+]
Status: approved, chemically balanced.

Enzymes curated in Swiss-Prot (5 proteins, 5 organisms):
- Mycobacterium bovis (strain ATCC BAA-935 / AF2122/97): cobIJ (P66878)
- Mycobacterium tuberculosis (strain ATCC 25618 / H37Rv): cobIJ (P9WGB3)
- Mycobacterium tuberculosis (strain CDC 1551 / Oshkosh): cobIJ (P9WGB2)
- Pseudomonas aeruginosa (strain ATCC 15692 / DSM 22644 / CIP 104116 / JCM 14847 / LMG 12228 / 1C / PRS 101 / PAO1): cobI (Q9HZU3)
- Sinorhizobium sp: cobI (P21639)

Literature: PMID:1451790, PMID:7606163, PMID:8226690

Enzyme classification: EC 2.1.1.130, precorrin-2 C(20)-methyltransferase
Gene Ontology function: GO:0030788 precorrin-2 C20-methyltransferase activity
Cross-references: MetaCyc 2.1.1.130-RXN; KEGG R03948
Rhea entry RHEA:16841.
